Text mining of the figure suggests these Homo sapiens genes: KLHL27, PTEN, PI3

Caption: The PI metabolic pathway and wortmannin sensitivity. It is known that PI is transported to the plasma membrane, where it is serially phosphorylated by Stt4p and Mss4p. Plc1p hydrolyzes PI(4,5)P2 and generates two second messengers: IP3 and diacylglycerol (DAG). IP3 triggers calcium release from intracellular stores and is successively converted to other soluble inositol polyphosphates that function in the nucleus. DAG remains in the plasma membrane to activate members of the protein kinase C family. Wortmannin-resistant deletions are labeled green, and wortmannin-hypersensitive deletions are labeled red. Dashed lines represent processes found only in mammalian cells.
Paper: Novel functions of the phosphatidylinositol metabolic pathway discovered by a chemical genomics screen with wortmannin. Amani Zewail, et al. Proc Natl Acad Sci U S A. 2003 Mar 18;100(6):3345-3350. PMC152295, Figure 1
Pathway figure: The PI metabolic pathway and wortmannin sensitivity
